A KEGG ortholog group

## Pathways
* Epstein-Barr virus infection (map05169)

## Functional classification
* KEGG Orthology (KO) > Brite Hierarchies > Viral protein families > Viral proteins
* Viral proteins > dsDNA viruses > Epstein-Barr virus (Human herpesvirus 4)
* Virus entry [br03220.html] > Viral entry protein - human receptor protein interactions

The ortholog described above: Lymphocryptovirus envelope glycoprotein L
KEGG ortholog K19452
Symbol: gL

## References
* Chesnokova LS et al. Epstein-Barr virus glycoprotein gB and gHgL can mediate fusion and entry in trans, and heat can act as a partial surrogate for gHgL and trigger a conformational change in gB. J Virol 88:12193-201 (2014) doi:10.1128/JVI.01597-14
